Organism: Homo sapiens
Source: CollecTRI2
Regulator class: DNA-binding transcription factor
Content: signed links from curated resources and from text mining of abstracts (ExTRI2); counts in brackets are statements of an increase or a decrease

Activated targets (155):
- MIR378A: ExTRI2 (6 up, 0 down); PMID 30281809
- ESRRA (estrogen related receptor alpha): ExTRI2; PMID 8089165
- IL10RA: ExTRI2; PMID 25035925
- FGFR1: ExTRI2; PMID 23159616
- TYR: ExTRI2; PMID 23872139
- KRT1: ExTRI2; PMID 32594829
- PNPLA2: ExTRI2 (2 up, 0 down); PMID 36746922, 38174118
- POMC (proopiomelanocortin): ExTRI2 (5 up, 1 down); PMID 19036902, 21356276, 25634597, 28505327
- ABCA1 (ATP binding cassette subfamily A member 1): ExTRI2, TRRUST, TFactS, GOA, GEREDB, NTNU Curated, DoRothEA_A (226 up, 18 down); PMID 11264984, 16141411, 18580406, 19201410, 15171719, 19258656, 24603323, 20419060 and 258 more
- FLG: ExTRI2; PMID 19236478
- ARG2: ExTRI2 (2 up, 0 down); PMID 27406916, 30448403
- BHLHE40: TRRUST, TFactS, SIGNOR, DoRothEA_A (5 up, 0 down); PMID 19032342
- APOA1: ExTRI2, GEREDB (10 up, 5 down); PMID 11035776, 17026988, 27896567, 27404023, 28580927, 29442267, 23840542, 28989932 and 5 more
- ELOVL6: ExTRI2, NTNU Curated (4 up, 0 down); PMID 15855229, 12032166, 21792736
- SFTPA1: ExTRI2; PMID 15479645, 23159616
- CYP4F11: ExTRI2; PMID 33310663
- ALOX15 (arachidonate 15-lipoxygenase): ExTRI2; PMID 33177619
- ADIPOQ: ExTRI2; PMID 24972069
- ABCA7: ExTRI2; PMID 30964702
- RPS6KB1: ExTRI2; PMID 29743930
- STARD5: ExTRI2; PMID 15760897
- CETP: ExTRI2, TRRUST, GEREDB, NTNU Curated (14 up, 2 down); PMID 18562803, 20494359, 16106052, 19679828, 14679166, 10683381, 21316679
- SLC51A: ExTRI2, GEREDB (2 up, 0 down); PMID 17177110
- MMP14 (matrix metallopeptidase 14): ExTRI2; PMID 23110859
- DHCR24: ExTRI2 (5 up, 0 down); PMID 18815215, 23416078, 23359226
- OLIG2: ExTRI2; PMID 37137522
- PC: ExTRI2; PMID 15561926
- ACSL3: ExTRI2, GOA; PMID 20219900, 21136146
- KDM4B: ExTRI2; PMID 33167594
- CES1: ExTRI2 (2 up, 0 down); PMID 34697082
- HSD17B13: ExTRI2 (3 up, 0 down); PMID 28270440
- SMPDL3A: ExTRI2 (2 up, 0 down); PMID 37890481
- LPL: ExTRI2, GEREDB (9 up, 1 down); PMID 17644777, 11562371, 26851362, 14960661, 28576574, 18096827, 27035287, 21316679 and 3 more
- MIR34A: ExTRI2 (2 up, 0 down); PMID 32557804
- VEGFA: ExTRI2, NTNU Curated (5 up, 0 down); PMID 14699103, 37864966
- MFGE8: ExTRI2; PMID 33780491
- IL13: ExTRI2; PMID 27621817
- KRT10: ExTRI2; PMID 32594829
- SLC51B: ExTRI2; PMID 17177110
- NOS3: ExTRI2; PMID 37864966
- HNRNPK: ExTRI2; PMID 31501273
- STARD4: ExTRI2; PMID 15760897
- PPARG: ExTRI2 (7 up, 1 down); PMID 15060163, 22641099, 12801525, 26245760, 32062137, 22137263, 36557773, 23840542 and 2 more
- AXL: ExTRI2; PMID 25904803
- NPC1: ExTRI2 (5 up, 1 down); PMID 19229602, 18785587, 18437096, 23840542
- ARL4C: ExTRI2, NTNU Curated (3 up, 0 down); PMID 21187453, 32736671
- MAFB: ExTRI2; PMID 25574839
- ABCG5: ExTRI2, TFactS, GOA (13 up, 2 down); PMID 19258656, 24603323, 35922515, 18356535, 30120929, 12601003, 17088263, 11901146 and 17 more
- SLC2A4: ExTRI2, NTNU Curated (7 up, 6 down); PMID 20103707, 31806561, 12970362, 22403301, 15941783, 21173252, 24752197, 18778688
- ANGPTL3: ExTRI2 (11 up, 1 down); PMID 12518032, 12672813, 22063269, 15206159, 14668345, 16806672, 19067122, 34576019
- KLK3: ExTRI2; PMID 25560459
- UGT1A1: ExTRI2 (9 up, 0 down); PMID 31980500, 35338002, 36089911
- THBD: ExTRI2 (2 up, 0 down); PMID 36698821
- ABCB6: ExTRI2 (2 up, 0 down); PMID 19588995, 27351826
- MTOR: ExTRI2; PMID 29743930
- ABCB1: ExTRI2; PMID 21767321
- CH25H: ExTRI2 (7 up, 0 down); PMID 29298812
- FOXO1: ExTRI2, NTNU Curated (3 up, 0 down); PMID 23867395
- SPI1 (Spi-1 proto-oncogene): ExTRI2; PMID 23159616
- CYP27A1: ExTRI2; PMID 36903329, 18096827
- COL2A1: ExTRI2; PMID 29042644
- INSIG2: TFactS; PMID 15637161
- PDK4: ExTRI2 (2 up, 2 down); PMID 21609322, 19556420
- GCK: ExTRI2, GEREDB, NTNU Curated (2 up, 0 down); PMID 19366697, 15561926
- PDZK1: ExTRI2 (2 up, 0 down); PMID 30831268
- GPT: ExTRI2; PMID 21704188
- HEY1: ExTRI2; PMID 19839776
- NR1H2: ExTRI2; PMID 16825483, 27406916
- CYP46A1: ExTRI2; PMID 36423680
- PDGFRA: ExTRI2; PMID 37137522
- DCTN6: ExTRI2 (2 up, 1 down); PMID 18949453, 17372849, 21333456
- MYLIP: ExTRI2 (8 up, 1 down); PMID 20427281, 28812343, 22523394, 25440061, 30448403, 19520913, 33190106, 20562239
- ABCG8: ExTRI2, TFactS (11 up, 0 down); PMID 19258656, 26851362, 12601003, 17088263, 30120929, 18356535, 30343125, 11901146 and 13 more
- ELOVL1 (ELOVL fatty acid elongase 1): ExTRI2, NTNU Curated; PMID 15855229
- SLCO1B1: ExTRI2 (6 up, 0 down); PMID 20827719, 32292349, 38132446
- TMPRSS11D: ExTRI2; PMID 21704188
- LIPE (lipase E, hormone sensitive type): ExTRI2; PMID 21030586
- CNBP: ExTRI2; PMID 15548517
- REN: ExTRI2, NTNU Curated (11 up, 0 down); PMID 12551904, 16007255, 20118482, 15353176, 17420776, 32344455, 32208992
- ARG1: ExTRI2 (3 up, 0 down); PMID 21757649
- PLTP: ExTRI2, TFactS (9 up, 0 down); PMID 19258656, 15171719, 12177004, 12612088, 34718086, 19422933, 33945906, 20037162 and 1 more
- SOCS3: ExTRI2; PMID 28969053
- UGT1A3: ExTRI2, GEREDB (2 up, 0 down); PMID 16871576, 19130183
- APOD: ExTRI2; PMID 30448403
- AKR1C4 (aldo-keto reductase family 1 member C4): ExTRI2, HTRI; PMID 18024509
- NR4A3: ExTRI2 (5 up, 0 down); PMID 19238156, 22152248, 26239564
- MIR144: ExTRI2; PMID 23519695
- IRF8: ExTRI2 (4 up, 0 down); PMID 34512667, 21757649
- APOA4: ExTRI2 (4 up, 0 down); PMID 15131258
- G0S2 (G0/G1 switch 2): ExTRI2 (4 up, 0 down); PMID 28239648, 30802154
- PPARA: ExTRI2 (3 up, 0 down); PMID 18448072, 19201410
- NR0B2: ExTRI2, GEREDB; PMID 12554795, 17681443, 21504366
- SCD5: GEREDB; PMID 12815040
- IL5: ExTRI2 (6 up, 0 down); PMID 23150660, 27045084, 27621817
- IFNG: ExTRI2 (6 up, 2 down); PMID 24947959, 24438183, 33456564, 24699378, 24009820, 16758300
- TYRO3: ExTRI2; PMID 19646905
- ABCB11: ExTRI2; PMID 24107776
- SESN2: ExTRI2; PMID 23651738
- HES1: ExTRI2; PMID 19839776
- ABCC2: ExTRI2, NTNU Curated (10 up, 1 down); PMID 19588995, 19728987, 26887802, 24107776
- SULT2A1: ExTRI2 (2 up, 0 down); PMID 25028566, 21898498
- AKR1C3: ExTRI2 (3 up, 0 down); PMID 8089165
- FAS: ExTRI2 (5 up, 0 down); PMID 16949052, 29743930, 23246324, 24795795, 20716531, 26461414, 35379885
- CYP7A1: ExTRI2, TFactS, GOA, NTNU Curated (28 up, 9 down); PMID 12917410, 9013544, 17054913, 17690173, 12054605, 11179691, 15694933, 12117567 and 33 more
- SCARB1: ExTRI2, GEREDB (21 up, 6 down); PMID 12470667, 34212313, 30896855, 26602218, 33098723, 32598492, 23812592, 22503545 and 11 more
- MIR27B: ExTRI2; PMID 31592043
- MERTK: ExTRI2 (5 up, 0 down); PMID 27520505, 19646905, 28972541, 34342127, 32343675, 25904803
- ELOVL5: ExTRI2, GEREDB, NTNU Curated (3 up, 0 down); PMID 19136075
- CD14: ExTRI2; PMID 33780491
- MIRLET7A1: ExTRI2; PMID 32557804
- BCL2L11: ExTRI2; PMID 23657115
- ADD1: ExTRI2; PMID 15060163, 16949052
- CAST: ExTRI2; PMID 21767321
- PPARGC1B: ExTRI2 (2 up, 6 down); PMID 30281809, 23680128, 17005995
- AKR1B10: ExTRI2; PMID 14739254, 19542321
- PFKFB3: ExTRI2; PMID 22415873
- KLF8: ExTRI2 (2 up, 0 down); PMID 30301149
- AQP1: ExTRI2; PMID 18806227
- ENG: ExTRI2, GEREDB (2 up, 0 down); PMID 18276933
- ABCA12: ExTRI2, NTNU Curated (2 up, 0 down); PMID 17611579, 32037099
- ABCG1: ExTRI2, HTRI, TRRUST, TFactS, GOA, GEREDB, NTNU Curated, DoRothEA_A (92 up, 7 down); PMID 11500512, 16141411, 18580406, 19258656, 24603323, 20385932, 20419060, 20139031 and 108 more
- OSTM1 (osteoclastogenesis associated transmembrane protein 1): ExTRI2; PMID 23159616
- TFAP2A: ExTRI2; PMID 15060163
- SMO: ExTRI2; PMID 29208033
- SULT1E1: ExTRI2 (5 up, 0 down); PMID 17536009, 28797077
- FASN: ExTRI2, GEREDB, NTNU Curated (43 up, 2 down); PMID 19903962, 20005944, 19378344, 24265317, 11790787, 17522048, 22160584, 22183856 and 34 more
- CEBPB (CCAAT enhancer binding protein beta): ExTRI2 (2 up, 0 down); PMID 30301149
- ABCG4: ExTRI2, TRRUST; PMID 16141411, 17101031, 21972082
- CYP1A1: ExTRI2 (3 up, 0 down); PMID 21646728
- SLC2A5 (solute carrier family 2 member 5): ExTRI2; PMID 31243309
- ACACA: ExTRI2, NTNU Curated (7 up, 0 down); PMID 24265317, 24688217, 23496987, 26790190, 22415588, 15941783, 23499676, 24795795 and 5 more
- RNF145: ExTRI2; PMID 28231341, 29068315
- SCD: ExTRI2, TFactS, GEREDB, NTNU Curated (12 up, 1 down); PMID 19066317, 20005944, 19378344, 16368743, 16943421, 35957896, 27209141, 25962847 and 7 more
- NR1I2 (nuclear receptor subfamily 1 group I member 2): ExTRI2; PMID 14709622
- ANXA1: ExTRI2; PMID 33780491
- SREBF1: ExTRI2, TFactS, IntAct, NTNU Curated, DoRothEA_A (110 up, 4 down); PMID 19258656, 26120082, 19716432, 15330762, 20868688, 21094755, 21266776, 22984430 and 114 more
- BACE1: ExTRI2; PMID 27829662
- NR1D1: GOA
- CNR2: ExTRI2 (2 up, 0 down); PMID 31592043
- MMP2: ExTRI2; PMID 37864966
- MLXIPL: ExTRI2 (4 up, 0 down); PMID 20615868, 23496987, 25724563, 27614433, 23499676, 29042644, 25827716, 19324998
- CD36: ExTRI2, TFactS, NTNU Curated (2 up, 0 down); PMID 19258656, 16959872, 18072748, 18242221, 21136146, 19067122, 33038868
- APOB: ExTRI2; PMID 19067122, 12947111, 26593707
- LEP: ExTRI2 (2 up, 0 down); PMID 36545693, 15941783
- ABCC1 (ATP binding cassette subfamily C member 1 (ABCC1 blood group)): ExTRI2; PMID 21767321
- AKT1 (AKT serine/threonine kinase 1): ExTRI2; PMID 25909991
- FBP2: ExTRI2; PMID 22415873
- IL10: ExTRI2; PMID 34089860
- STAR (steroidogenic acute regulatory protein): ExTRI2 (2 up, 0 down); PMID 23362264, 26303142, 26119689, 16823488
- NR1H4: ExTRI2; PMID 37976698
- NES: ExTRI2; PMID 37137522
- APOE: ExTRI2, TFactS, GEREDB, DoRothEA_A (27 up, 2 down); PMID 19258656, 19229075, 20419060, 15171719, 11149950, 19218241, 14656220, 37137522 and 25 more
- DGAT1: ExTRI2; PMID 29042644
- TLR4: GOA, NTNU Curated (2 up, 0 down); PMID 17540978
- THRSP: ExTRI2 (2 up, 0 down); PMID 23348573

Repressed targets (138):
- TRH (thyrotropin releasing hormone): ExTRI2; PMID 25229406
- MMP1 (matrix metallopeptidase 1): ExTRI2; PMID 27743553, 29179489
- IL17A (interleukin 17A): ExTRI2 (0 up, 8 down); PMID 19406833, 24699378, 23980207, 21266768, 22156197, 32421906, 21266776
- CCR7 (C-C motif chemokine receptor 7): ExTRI2 (5 up, 4 down); PMID 26770865, 25825525, 20037595, 6799160, 23652462, 30723587
- SNAI2 (snail family transcriptional repressor 2): ExTRI2 (0 up, 2 down); PMID 38016947
- SLC22A2 (solute carrier family 22 member 2): ExTRI2 (0 up, 2 down); PMID 28741179
- MAPK8 (mitogen-activated protein kinase 8): ExTRI2; PMID 25909991
- HLA-DQB2 (major histocompatibility complex, class II, DQ beta 2): ExTRI2; PMID 18549781
- CX3CR1 (C-X3-C motif chemokine receptor 1): ExTRI2; PMID 16758300
- SOAT2 (sterol O-acyltransferase 2): ExTRI2; PMID 35417135
- IL23A (interleukin 23 subunit alpha): ExTRI2 (0 up, 3 down); PMID 22156197, 24045337, 32421906
- ENHO (energy homeostasis associated): TFactS; PMID 19041763
- IL21 (interleukin 21): ExTRI2; PMID 19406833
- IRAK4 (interleukin 1 receptor associated kinase 4): ExTRI2; PMID 19351492
- NPPA (natriuretic peptide A): ExTRI2; PMID 26684450, 22490719
- ACTA2 (actin alpha 2, smooth muscle): ExTRI2; PMID 31097694, 37976698, 32791419
- CAT (catalase): ExTRI2; PMID 27520356
- ABCA13 (ATP binding cassette subfamily A member 13): ExTRI2; PMID 33770194
- CYP7B1 (cytochrome P450 family 7 subfamily B member 1): ExTRI2, TFactS, GEREDB (0 up, 3 down); PMID 18055760, 26851362
- CCNA2 (cyclin A2): ExTRI2 (0 up, 2 down); PMID 15539633, 21333456
- EDN1 (endothelin 1): ExTRI2, NTNU Curated (1 up, 5 down); PMID 23018104
- SKP2 (S-phase kinase associated protein 2): ExTRI2 (0 up, 7 down); PMID 27071658, 17372849, 21333456, 15539633
- CCL2 (C-C motif chemokine ligand 2): ExTRI2 (5 up, 2 down); PMID 25557254, 26379423, 30448403, 24269812
- NFATC1 (nuclear factor of activated T cells 1): ExTRI2; PMID 23657115
- MITF (melanocyte inducing transcription factor): ExTRI2 (1 up, 1 down); PMID 23159616, 26972667
- MMP9 (matrix metallopeptidase 9): ExTRI2 (1 up, 4 down); PMID 30817182, 12531895, 15970944, 29172034, 37864966
- CD34 (CD34 molecule): ExTRI2; PMID 26887957
- CD44 (CD44 molecule (IN blood group)): ExTRI2 (1 up, 1 down); PMID 30662536
- H2AX (H2A.X variant histone): ExTRI2; PMID 30922944
- IL1B (interleukin 1 beta): ExTRI2 (1 up, 4 down); PMID 30922944, 37976698, 24699378, 30448403, 26093270, 26256083
- FGF21 (fibroblast growth factor 21): NTNU Curated (0 up, 2 down); PMID 23073827, 21889884
- PLIN1 (perilipin 1): ExTRI2 (1 up, 1 down); PMID 21030586
- ABCD2 (ATP binding cassette subfamily D member 2): ExTRI2, GEREDB (0 up, 5 down); PMID 16249184
- PTGES (prostaglandin E synthase): ExTRI2; PMID 17049841
- RAF1 (Raf-1 proto-oncogene, serine/threonine kinase): ExTRI2; PMID 35122079
- HMGCS2 (3-hydroxy-3-methylglutaryl-CoA synthase 2): ExTRI2; PMID 28888048
- IL22 (interleukin 22): ExTRI2; PMID 19406833
- ATP6AP2 (ATPase H+ transporting accessory protein 2): ExTRI2; PMID 26984496
- CCND1 (cyclin D1): ExTRI2 (1 up, 4 down); PMID 30662536, 30705597, 15539633, 21333456
- TNF (tumor necrosis factor): ExTRI2 (3 up, 5 down); PMID 21948338, 11741944, 24699378, 26093270, 30448403, 19295476, 26256083, 29571724
- IRF1 (interferon regulatory factor 1): ExTRI2; PMID 19782030
- S100A9 (S100 calcium binding protein A9): ExTRI2 (1 up, 1 down); PMID 33780491, 24747959
- VLDLR (very low density lipoprotein receptor): ExTRI2; PMID 20427281
- TCF7 (transcription factor 7): ExTRI2; PMID 36802434
- F3 (coagulation factor III, tissue factor): ExTRI2, NTNU Curated (1 up, 5 down); PMID 15752369
- CSF3 (colony stimulating factor 3): ExTRI2; PMID 22156197
- KRT5 (keratin 5): ExTRI2; PMID 32594829
- VCAM1 (vascular cell adhesion molecule 1): ExTRI2; PMID 21053746
- PTGS2 (prostaglandin-endoperoxide synthase 2): ExTRI2, GEREDB (0 up, 9 down); PMID 18619979, 30448403, 17049841, 12524534, 23542729, 22425753
- MIR206 (microRNA 206): ExTRI2 (0 up, 2 down); PMID 24603323, 37943861
- PCSK9 (proprotein convertase subtilisin/kexin type 9): ExTRI2 (1 up, 2 down); PMID 35379885
- FOS (Fos proto-oncogene, AP-1 transcription factor subunit): ExTRI2, NTNU Curated (0 up, 2 down); PMID 23657115
- CCL24 (C-C motif chemokine ligand 24): ExTRI2, CytReg (1 up, 2 down); PMID 18250151
- APOC2 (apolipoprotein C2): ExTRI2 (1 up, 1 down); PMID 25088698, 12032151
- G6PC1 (glucose-6-phosphatase catalytic subunit 1): ExTRI2, TFactS, GEREDB, NTNU Curated (0 up, 6 down); PMID 19258656, 16256938, 12697904, 23633563, 17633477
- CCNE1 (cyclin E1): ExTRI2; PMID 30705597
- LSS (lanosterol synthase): ExTRI2 (1 up, 1 down); PMID 19119143
- ATG4B (autophagy related 4B cysteine peptidase): ExTRI2 (0 up, 2 down); PMID 32557804
- SLC22A7 (solute carrier family 22 member 7): ExTRI2 (1 up, 1 down); PMID 26887802
- PCK2 (phosphoenolpyruvate carboxykinase 2, mitochondrial): ExTRI2, TFactS (0 up, 2 down); PMID 19258656, 14749264
- APOM (apolipoprotein M): ExTRI2 (4 up, 7 down); PMID 24642298, 31432166, 18413148, 19075690, 30344653, 22160096
- FBP1 (fructose-bisphosphatase 1): TFactS; PMID 19258656
- IL4 (interleukin 4): ExTRI2; PMID 16758300
- RAB8B (RAB8B, member RAS oncogene family): ExTRI2 (0 up, 2 down); PMID 32557804
- APP (amyloid beta precursor protein): ExTRI2 (2 up, 3 down); PMID 23844653, 33666411, 27829662, 21175399, 24278306, 31501273, 16771834, 15557325
- SMAD3 (SMAD family member 3): ExTRI2 (1 up, 1 down); PMID 26431776, 17194744
- APCS (amyloid P component, serum): ExTRI2; PMID 17110595
- FDFT1 (farnesyl-diphosphate farnesyltransferase 1): ExTRI2; PMID 18676367
- ITPR3 (inositol 1,4,5-trisphosphate receptor type 3): ExTRI2; PMID 15752369
- PPARGC1A (PPARG coactivator 1 alpha): ExTRI2 (1 up, 2 down); PMID 21609322
- MYC (MYC proto-oncogene, bHLH transcription factor): ExTRI2, NTNU Curated (1 up, 1 down); PMID 10890879, 12551904, 20118482, 16758300
- UCP1 (uncoupling protein 1): ExTRI2, NTNU Curated (0 up, 6 down); PMID 18195045, 20935662, 23139635, 31563853
- FOXM1 (forkhead box M1): ExTRI2, NTNU Curated (2 up, 4 down); PMID 23812424, 29950315, 37864966
- PCK1 (phosphoenolpyruvate carboxykinase 1): ExTRI2, NTNU Curated (0 up, 2 down); PMID 12697904, 23633563, 26938655
- PTCH1 (patched 1): ExTRI2; PMID 19608643
- IL23R (interleukin 23 receptor): ExTRI2 (0 up, 2 down); PMID 19406833
- ISYNA1 (inositol-3-phosphate synthase 1): ExTRI2; PMID 23542729
- IL6 (interleukin 6): ExTRI2 (1 up, 8 down); PMID 30922944, 26093270, 24699378, 12524534, 30448403, 30132266, 24009820, 28652177
- KRT14 (keratin 14): ExTRI2; PMID 32594829
- NPC1L1 (NPC1 like intracellular cholesterol transporter 1): ExTRI2, NTNU Curated (1 up, 7 down); PMID 16414355, 30599898, 26264562, 22329358, 26670369, 23880196, 32661772
- JUN (Jun proto-oncogene, AP-1 transcription factor subunit): ExTRI2; PMID 15790955
- NR3C1 (nuclear receptor subfamily 3 group C member 1): ExTRI2 (0 up, 2 down); PMID 16873540
- MMP13 (matrix metallopeptidase 13): ExTRI2; PMID 27743553, 29179489
- HMGCR (3-hydroxy-3-methylglutaryl-CoA reductase): ExTRI2 (1 up, 1 down); PMID 23840542, 17337267
- PMP22 (peripheral myelin protein 22): ExTRI2; PMID 23500534, 31882567
- CXCL3 (C-X-C motif chemokine ligand 3): ExTRI2; PMID 30448403
- STAT5B (signal transducer and activator of transcription 5B): ExTRI2; PMID 25961345
- CDKN1B (cyclin dependent kinase inhibitor 1B): ExTRI2 (1 up, 1 down); PMID 15539633
- GLI1 (GLI family zinc finger 1): ExTRI2 (1 up, 1 down); PMID 19608643, 29208033
- CRP (C-reactive protein): ExTRI2, GEREDB, NTNU Curated (1 up, 9 down); PMID 17110595
- NAMPT (nicotinamide phosphoribosyltransferase): ExTRI2 (0 up, 3 down); PMID 21145308
- CYP8B1 (cytochrome P450 family 8 subfamily B member 1): ExTRI2; PMID 35010970
- STAT1 (signal transducer and activator of transcription 1): ExTRI2; PMID 26431776
- STS (steroid sulfatase): ExTRI2; PMID 18450964
- APOA5 (apolipoprotein A5): ExTRI2, NTNU Curated (1 up, 5 down); PMID 15317819, 19496086, 29312569, 28810520
- MPZ (myelin protein zero): ExTRI2; PMID 23500534, 31882567
- LIPG (lipase G, endothelial type): ExTRI2, GEREDB (1 up, 2 down); PMID 17644777
- CREBZF (CREB/ATF bZIP transcription factor): ExTRI2; PMID 24265317
- DLK1 (delta like non-canonical Notch ligand 1): ExTRI2; PMID 30301149
- MC4R (melanocortin 4 receptor): ExTRI2; PMID 25229406
- PRKCB (protein kinase C beta): ExTRI2; PMID 28210689
- SRA1 (steroid receptor RNA activator 1): ExTRI2; PMID 23840542
- AOC3 (amine oxidase copper containing 3): ExTRI2; PMID 18330481
- GRIP1 (glutamate receptor interacting protein 1): ExTRI2; PMID 19460690
- CASP1 (caspase 1): ExTRI2; PMID 37976698, 30922944
- NOS2 (nitric oxide synthase 2): ExTRI2 (0 up, 7 down); PMID 21948338, 18619979, 12524534, 30448403, 22425753, 33200264
- CTNNB1 (catenin beta 1): ExTRI2 (1 up, 3 down); PMID 30662536, 28139275, 18983830, 26595172
- RORA (RAR related orphan receptor A): ExTRI2; PMID 29526809
- TIMP3 (TIMP metallopeptidase inhibitor 3): ExTRI2; PMID 23110859
- MMP3 (matrix metallopeptidase 3): ExTRI2; PMID 29179489
- CCL17 (C-C motif chemokine ligand 17): ExTRI2 (0 up, 2 down); PMID 33361391
- IRF3 (interferon regulatory factor 3): ExTRI2 (1 up, 1 down); PMID 27085678, 18981140
- AATF (apoptosis antagonizing transcription factor): ExTRI2; PMID 21125317, 20927647
- SLC2A1 (solute carrier family 2 member 1): ExTRI2; PMID 30817182
- TP53 (tumor protein p53): ExTRI2 (1 up, 1 down); PMID 30922944, 21333456
- CXCL8 (C-X-C motif chemokine ligand 8): ExTRI2 (1 up, 3 down); PMID 28652177, 24009820, 16758300
- IRF4 (interferon regulatory factor 4): ExTRI2; PMID 33361391
- HSD11B1 (hydroxysteroid 11-beta dehydrogenase 1): ExTRI2, GEREDB (0 up, 4 down); PMID 18778688, 24096962, 14683456, 26938655
- IL12B (interleukin 12B): ExTRI2; PMID 24045337
- AQP2 (aquaporin 2): ExTRI2; PMID 26984496
- S1PR2 (sphingosine-1-phosphate receptor 2): ExTRI2 (1 up, 4 down); PMID 26669941
- TGFB1 (transforming growth factor beta 1): ExTRI2 (1 up, 1 down); PMID 26379423, 32343675
- TREM2 (triggering receptor expressed on myeloid cells 2): ExTRI2; PMID 35477277
- ICAM1 (intercellular adhesion molecule 1): ExTRI2; PMID 26379423
- CYP2E1 (cytochrome P450 family 2 subfamily E member 1): ExTRI2; PMID 21898498
- LDLR (low density lipoprotein receptor): ExTRI2, GEREDB (4 up, 7 down); PMID 16920108, 33190106, 32938225, 14679166, 25394495, 22523394, 21343340, 21972082 and 6 more
- TNFSF13B (TNF superfamily member 13b): ExTRI2 (0 up, 5 down); PMID 26431776
- CYP51A1 (cytochrome P450 family 51 subfamily A member 1): ExTRI2; PMID 18676367
- EGFR (epidermal growth factor receptor): ExTRI2 (1 up, 5 down); PMID 31104333, 27256981, 26493292
- NLRP3 (NLR family pyrin domain containing 3): ExTRI2; PMID 37206244
- IL27 (interleukin 27): ExTRI2; PMID 30037367
- CYP3A4 (cytochrome P450 family 3 subfamily A member 4): ExTRI2, NTNU Curated (2 up, 5 down); PMID 23732298, 21898498, 29860219, 14709622, 15930522
- PKLR (pyruvate kinase L/R): ExTRI2; PMID 28661453
- PCYT2 (phosphate cytidylyltransferase 2, ethanolamine): ExTRI2; PMID 22820672
- USP4 (ubiquitin specific peptidase 4): ExTRI2; PMID 31592043
- TRIB1 (tribbles pseudokinase 1): ExTRI2; PMID 37355685
- AGTRAP (angiotensin II receptor associated protein): ExTRI2; PMID 20125084
- SPP1 (secreted phosphoprotein 1): ExTRI2, NTNU Curated (1 up, 11 down); PMID 23085633, 33780491, 15790955

Targets with no sign in the literature, given a positive sign by the database's default rules (49):
- ABCC10 (ATP binding cassette subfamily C member 10): ExTRI2; PMID 35462094
- AEBP1 (AE binding protein 1): ExTRI2; PMID 20419060
- AHR (aryl hydrocarbon receptor): GEREDB; PMID 16202979
- ANGPTL8 (angiopoietin like 8): ExTRI2; PMID 27845381
- APOA2 (apolipoprotein A2): GEREDB; PMID 17026988
- APOC1 (apolipoprotein C1): ExTRI2; PMID 20061631
- APOF (apolipoprotein F): ExTRI2; PMID 31812787, 30132266
- AR (androgen receptor): ExTRI2; PMID 19122149
- BCL2 (BCL2 apoptosis regulator): ExTRI2; PMID 21125317
- C3 (complement C3): NTNU Curated; PMID 22194611
- CD38 (CD38 molecule): ExTRI2; PMID 29507185
- CD5L (CD5 molecule like): ExTRI2; PMID 33679812
- CPT1A (carnitine palmitoyltransferase 1A): ExTRI2; PMID 22415588, 26593707
- CYP1A2 (cytochrome P450 family 1 subfamily A member 2): NTNU Curated; PMID 23041609
- CYP21A2 (cytochrome P450 family 21 subfamily A member 2): ExTRI2; PMID 14709622
- CYP4F3 (cytochrome P450 family 4 subfamily F member 3): ExTRI2; PMID 33310663
- DGAT2 (diacylglycerol O-acyltransferase 2): ExTRI2; PMID 22902781, 35334934
- DKK1 (dickkopf Wnt signaling pathway inhibitor 1): ExTRI2; PMID 25436422
- ELOVL3 (ELOVL fatty acid elongase 3): NTNU Curated; PMID 15855229
- F2RL3 (F2R like thrombin or trypsin receptor 3): GEREDB; PMID 20927647
- FABP2 (fatty acid binding protein 2): HTRI; PMID 17396233
- FABP4 (fatty acid binding protein 4): ExTRI2; PMID 17396233, 33038868
- FABP6 (fatty acid binding protein 6): NTNU Curated; PMID 12479580
- FBXO3 (F-box protein 3): ExTRI2; PMID 12897189
- GPIHBP1 (glycosylphosphatidylinositol anchored high density lipoprotein binding protein 1): ExTRI2; PMID 26593707
- HK1 (hexokinase 1): IntAct; PMID 26120082
- HNF4A (hepatocyte nuclear factor 4 alpha): ExTRI2; PMID 25073010
- HSPA5 (heat shock protein family A (Hsp70) member 5): ExTRI2; PMID 34968661
- IL9 (interleukin 9): ExTRI2; PMID 29743292
- LPCAT3 (lysophosphatidylcholine acyltransferase 3): ExTRI2, NTNU Curated; PMID 20837115, 26833026
- LRP8 (LDL receptor related protein 8): ExTRI2; PMID 20427281
- MIR26B (microRNA 26b): ExTRI2; PMID 28527797
- MPO (myeloperoxidase): NTNU Curated; PMID 16956579
- MYH6 (myosin heavy chain 6): ExTRI2; PMID 26684450
- MYH7 (myosin heavy chain 7): ExTRI2; PMID 34854353
- NCOA1 (nuclear receptor coactivator 1): ExTRI2; PMID 31806561
- NPPB (natriuretic peptide B): ExTRI2; PMID 26684450
- NUP62 (nucleoporin 62): ExTRI2; PMID 37976698
- PFKFB1 (6-phosphofructo-2-kinase/fructose-2,6-biphosphatase 1): IntAct; PMID 26120082
- PNPLA3 (patatin like domain 3, 1-acylglycerol-3-phosphate O-acyltransferase): NTNU Curated; PMID 21547936
- PRKAA2 (protein kinase AMP-activated catalytic subunit alpha 2): ExTRI2; PMID 34212313
- RXRA (retinoid X receptor alpha): ExTRI2; PMID 22279938
- SIRT1 (sirtuin 1): ExTRI2; PMID 24080825
- SLC17A5 (solute carrier family 17 member 5): ExTRI2; PMID 35462094
- SNAI1 (snail family transcriptional repressor 1): ExTRI2; PMID 29230000
- STXBP3 (syntaxin binding protein 3): ExTRI2; PMID 23700440
- SULT1C2 (sulfotransferase family 1C member 2): NTNU Curated; PMID 24335393
- SULT1C4 (sulfotransferase family 1C member 4): NTNU Curated; PMID 24335393
- VDR (vitamin D receptor): ExTRI2; PMID 22279938

Regulator: NR1H3 (nuclear receptor subfamily 1 group H member 3)
